Regulator: FBP1
Type: protein
Organism: Homo sapiens
Identifier: P09467
Protein name: Fructose-1,6-bisphosphatase 1

Targets:
1. FBP1 down-regulates the activity of HIF1A by binding. PMID 30616754
2. FBP1 up-regulates the quantity of β-D-fructose 6-phosphate (small molecule) by chemical modification. PMID 30616754
3. FBP1 down-regulates the quantity of beta-D-fructofuranose 1,6-bisphosphate(4-) (small molecule) by chemical modification. PMID 30616754